Organism: Homo sapiens

Complexes listed under this subunit:
[this subunit] x2 [PDB; PDB:3f70, PDB:3cey]

Subunit: L3MBTL2